# Phr - Methanomicrobiales

Organism: Methanomicrobiales
Source: RegPrecise 3
Regulator type: Transcription factor
Regulation mode: repressor
Genomes: Methanospirillum hungatei JF-1 (5 genes); Methanoculleus marisnigri JR1 (3 genes); Methanocorpusculum labreanum Z (2 genes); Candidatus Methanoregula boonei 6A8 (8 genes); Candidatus Methanosphaerula palustris E1-9c (3 genes)
Most common sites: TACACTAACTTCAAGTAAATACT, TTCACTAACATAGAGTTAGTGAT, GACACTACCTTAAGGTTAGCCTC, ATCACTAACATTTAGTAAATATG, TCCCCTTACATAATGTAATCTCG, GTGACTTACTATTAGTAAATCAC

Regulated gene orthologs, most conserved first:
- phr (Heat shock response regulator Phr, ArsR family): 5 of 5 genomes (Mhun_2633, Memar_1567, Mlab_1236, Mboo_1711, Mpal_2059)
- hsp20-2 (Small heat shock protein 20): 4 of 5 genomes (Mhun_2634, Memar_1566, Mboo_1710, Mpal_2058)
- hsp20-1 (Small heat shock protein 20): 4 of 5 genomes (Memar_1986, Mlab_1294, Mboo_1608, Mpal_0298)
- grpE (Heat shock protein GrpE): 2 of 5 genomes (Mhun_0129, Mboo_1605)
- dnaK (Chaperone protein DnaK): 2 of 5 genomes (Mhun_0128, Mboo_1606)
- dnaJ (Chaperone protein DnaJ): 2 of 5 genomes (Mhun_0127, Mboo_1607)
- Mboo_1603 (Hypothetical protein): 1 of 5 genomes (Mboo_1603)
- clpB (ATPase AAA-2 domain protein): 1 of 5 genomes (Mboo_1604)

Biological process: Heat shock response
Regulator family: ArsR
